IKK epsilon
Mus musculus, Phospho.ELM

Substrates and sites (2):
- Ikbke (inhibitor of kappaB kinase epsilon): S172 RKLDDDEKFVSVYGTEEYLHP; PMID 10421793
- Nfkbia (nuclear factor of kappa light polypeptide gene enhancer in B cells inhibitor, alpha): S32 KERLVDDRHDSGLDSMKDEEY; S36 VDDRHDSGLDSMKDEEYEQMV; PMID 10421793
